insulin signaling pathway
Signed pathway graph from BioCarta. Organism: Homo sapiens.

guanosine 5`-triphosphate activates or gives rise to (+) nucleoside diphosphate; HRAS
Insulin/Insulin/Insulin Ra/Insulin Ra/Insulin Rb/Insulin Rb is a complex of Insulin Ra/Insulin Ra/Insulin Rb/Insulin Rb, INS
Insulin/Insulin/Insulin Ra/Insulin Ra/Insulin Rb/Insulin Rb activates or gives rise to (+) IRS1; SHC/GRB2/SOS-1
SHC/GRB2/SOS-1 activates or gives rise to (+) HRAS
IRS1 activates or gives rise to (+) GRB2; PTPN11; PI3K
PI3K activates or gives rise to (+) PIP3
PIP2 activates or gives rise to (+) PIP3
PIP3 activates or gives rise to (+) SLC2A14
SHP-2/GRB2/SOS-1 is a complex of SOS1, PTPN11, GRB2
SHP-2/GRB2/SOS-1 activates or gives rise to (+) HRAS
HRAS activates or gives rise to (+) nucleoside diphosphate

Genes (7): GRB2, HRAS, INS, IRS1, PTPN11, SLC2A14, SOS1